A lipid-related gene of Homo sapiens (LIPID MAPS Proteome Database).

EC Number: 2.4.1.17
Summary: This gene encodes a UDP-glucuronosyltransferase, an enzyme of the glucuronidation pathway that transforms small lipophilic molecules, such as steroids, bilirubin, hormones, and drugs, into water-soluble, excretable metabolites. This gene is part of a complex locus that encodes several UDP-glucuronosyltransferases. The locus includes thirteen unique alternate first exons followed by four common exons. Four of the alternate first exons are considered pseudogenes. Each of the remaining nine 5' exons may be spliced to the four common exons, resulting in nine proteins with different N-termini and identical C-termini. Each first exon encodes the substrate binding site, and is regulated by its own promoter. The enzyme encoded by this gene is active on phenolic and planar compounds. Alternative splicing in the unique 5' end of this gene results in two transcript variants. [provided by RefSeq, Jul 2008]
Catalytic Activity: UDP-glucuronate + acceptor = UDP + acceptor beta-D-glucuronoside.
Function: UDPGT is of major importance in the conjugation and subsequent elimination of potentially toxic xenobiotics and endogenous compounds. This isoform has specificity for phenols. Isoform 3 lacks transferase activity but acts as a negative regulator of isoform 1 (By similarity).
Similarity: Belongs to the UDP-glycosyltransferase family.
Subcellular Location: Microsome. Endoplasmic reticulum membrane {ECO
Subunit: Isoform 1 interacts with isoform 3/i2 suggesting that oligomerization is involved in negative regulation of transferase activity by isoform 3. Isoform 1 also interacts with respective i2 isoforms of UGT1A1, UGT1A3, UGT1A4, UGT1A7, UGT1A8, UGT1A9 and UGT1A10.
Tissue Specificity: Expressed in skin. Isoforms 1 and 3 are expressed in kidney and liver. Isoform 1 but not isoform 2 is expressed in colon, esophagus and small intestine.
KEGG pathways: Chemical carcinogenesis
GO function: enzyme binding (IDA); glucuronosyltransferase activity (IDA); protein heterodimerization activity (IDA); protein homodimerization activity (IDA)
GO process: cellular glucuronidation (IDA); small molecule metabolic process (TAS); xenobiotic metabolic process (IDA)
GO component: endoplasmic reticulum (IDA); endoplasmic reticulum membrane (TAS); extracellular vesicular exosome (IDA); integral component of membrane (IEA)
Domains: UDP-glucuronosyl/UDP-glucosyltransferase

Name of this entry: UGT1A6, UDP glucuronosyltransferase 1 family, polypeptide A6 (Homo sapiens).